Sco-GEM: Biosynthesis of type II polyketide backbone
Organism: Streptomyces coelicolor A3(2)
5 reactions and 4 genes.
The model file names no subsystems; reactions are grouped by the subsystem or pathway that their identifiers have in BiGG, VMH, KEGG or MetaCyc, so a group may be only a fragment of its pathway.

1. actI cyclase
   3,5,7,9,11,13,15-Heptaoxo-hexadecanoyl-[acp] -> 7,9,12-Octaketide intermediate 1  (cytoplasm)
   Genes: SCO5087 and SCO5088
   KEGG R09259; MetaNetX MNXR112694

2. actIII ketoacyl reductase
   7,9,12-Octaketide intermediate 1 + H+ + NADPH -> 7,9,12-Octaketide intermediate 2 + NADP+  (cytoplasm)
   Genes: SCO5086
   KEGG R09262; MetaNetX MNXR112697

3. actVII aromatase
   7,9,12-Octaketide intermediate 2 -> 7,9,12-Octaketide intermediate 3 + 2 H2O  (cytoplasm)
   Genes: SCO5090
   KEGG R09265; MetaNetX MNXR112700

4. R06643, EC 2.3.1.235
   acyl carrier protein + 9 H+ + 10 Malonyl-CoA <-> 10 CO2 + 10 CoA + 3,5,7,9,11,13,15,17,19-Nonaoxo-eicosanoyl-[acp]  (cytoplasm)
   Genes: SCO5087 and SCO5088
   KEGG R06643; MetaNetX MNXR110417

5. R09269, EC 2.3.1.235
   3,5,7,9,11,13,15,17,19-Nonaoxo-eicosanoyl-[acp] <-> 9,14-Decaketide intermediate 1 + 2 H2O  (cytoplasm)
   Genes: SCO5087 or SCO5088
   KEGG R09269; MetaNetX MNXR112704

Genes: SCO5086, SCO5090, SCO5087, SCO5088